Amphetamine (cpd04684) in ModelSEED biochemistry

formula C9H14N, charge 1, mass 136.0; SMILES CC([NH3+])Cc1ccccc1; InChIKey KWTSXDURSIMDCE-UHFFFAOYSA-O

Synonyms: (R)-amphetamine; CPD-20952; L-amphetamine; levamphetamine

KEGG C07514; MetaCyc CPD-20952, CPD-7659

Consumed in:
- NADPH + O2 + Amphetamine => H2O + NADP + N-(1-phenylpropan-2-yl)hydroxylamine (rxn43313)
- O2 + Amphetamine + Reduced flavin <=> H2O + H+ + Flavin + 4-hydroxyamphetamine (rxn44275)